Neuronal nicotinic acetylcholine receptor complex, alpha4-beta4
Organism: Mus musculus
Complex Portal accession: CPX-220
Also called: neuronal nicotinic acetylcholine-gated cation channel complex; neuronal nicotinic acetylcholine-gated receptor complex; neuronal nicotinic acetylcholine-gated receptor-channel complex; ionotropic acetylcholine receptor complex; neuronal acetylcholine receptor; alpha4-beta4; neuronal nicotinic acetylcholine-gated ion channel complex; neuronal nicotinic cholinergic receptor complex, alpha4-beta4
Assembly: Heteropentamer

A ligand-gated ion channel receptor complex that is sensitive to endogenous achetylcholine and exogenous nicotinic agents. Ligand binding causes a conformational change of the receptor resulting in the formation of a pore that is permeable to Na+ and/or Ca2+ (inward) and K+ (outward) thereby depolarising the neuron. Mediates fast, short-lived synaptic transmission of neurotransmitters. Upregulated by pro-inflammatory cytokines, like TNF-alpha.

Properties: Pentamer with probable stoichiometry of 2:3 or 3:2. The alpha subunit always supplies the ‘plus’-side of the ligand binding interface and determines ligand affinity whilst any subunit can supply the ‘minus’-binding side which determines ligand selectivity. At least two ligand binding sides are present. Each subunit has four transmembrane domains and the transmembrane domains 2 line the channel influencing channel conductance and ion selectivity. Signal sequences guide cotranslational assembly in the ER membrane. Palmitoylation of cysteine residues during assembly influence cell-specific expression on the plasma membrane. N-linked, NH2-terminal glycosylation is required for insertion into the plasma membrane. Phosphorylation of the cytoplasmic loop regulates assembly, expression and function. MW ~290 kD for pentamer.

Gene Ontology: nicotinic acetylcholine-gated receptor-channel complex (GO:0005892); acetylcholine-gated cation channel activity (GO:0022848); acetylcholine binding (GO:0042166); membrane depolarization (GO:0051899)

Components:
- Chrna4 processed chain (Neuronal acetylcholine receptor subunit alpha-4, UniProt O70174-PRO_0000000352)
- Chrnb4 processed chain (Neuronal acetylcholine receptor subunit beta-4, UniProt Q8R493-PRO_0000000390)

Ligands: acetylcholine (CHEBI:15355); nicotine (CHEBI:18723)
Evidence: biological system reconstruction evidence based on orthology evidence used in manual assertion (ECO:0005544)
References: PMID 10353988, PMID 19481063, PMID 20566638, PMID 19126755, PMID 25460185